# tRNA pseudouridine65 synthase
EC 5.4.99.26
Class: Isomerases > Intramolecular transferases > Transferring other groups
Systematic name: tRNA-uridine65 uracil mutase
Also called: TruC; YqcB

Reaction:
* tRNA uridine65 = tRNA pseudouridine65

Substrates:
* tRNA uridine65

Products:
* tRNA pseudouridine65

Comment:
* TruC specifically modifies uridines at positions 65 in tRNA.

Orthologs:
* tRNA pseudouridine65 synthase (truC, K06175): E. coli truC

History:
* EC 5.4.99.26 created 2011

References:
* Del Campo M et al. Identification and site of action of the remaining four putative pseudouridine synthases in Escherichia coli. RNA 7:1603-15 (2001) PMID:11720289
